Reaction: trans-4-hydroxy-L-proline (MNXM736064) [side 1] = trans-4-hydroxy-L-proline (MNXM736064) [side 2]
Mass and charge balanced. Transport between compartments.
Compounds:
- trans-4-hydroxy-L-proline (MNXM736064; chebi:58375), C5H9NO3, charge 0, SMILES O=C([O-])[C@@H]1C[C@@H](O)C[NH2+]1

The same reaction in each source database:
- BiGG: Trans 4 Hydroxy L proline C5H9NO3 [periplasm] = Trans 4 Hydroxy L proline C5H9NO3 [extracellular]
- BiGG: Trans 4 Hydroxy L proline C5H9NO3 [cytosol] = Trans 4 Hydroxy L proline C5H9NO3 [extracellular]
- BiGG: Trans 4 Hydroxy L proline C5H9NO3 [mitochondrion] = Trans 4 Hydroxy L proline C5H9NO3 [extracellular]
- BiGG: Trans 4 Hydroxy L proline C5H9NO3 [mitochondrion] = Trans 4 Hydroxy L proline C5H9NO3 [cytosol]
- BiGG: Trans 4 Hydroxy L proline C5H9NO3 [Golgi] = Trans 4 Hydroxy L proline C5H9NO3 [cytosol]
- BiGG: Trans 4 Hydroxy L proline C5H9NO3 [model boundary] = Trans 4 Hydroxy L proline C5H9NO3 [mitochondrion]
- BiGG: Trans 4 Hydroxy L proline C5H9NO3 [model boundary] = Trans 4 Hydroxy L proline C5H9NO3 [extracellular]
- ModelSEED: trans-4-Hydroxy-L-proline [inside] = trans-4-Hydroxy-L-proline [outside]
- VMH: trans-4-hydroxy-L-proline [extracellular] => trans-4-hydroxy-L-proline [mitochondrion]
- VMH: trans-4-hydroxy-L-proline [extracellular] => trans-4-hydroxy-L-proline [periplasm]

Names: Trans 4 hydroxy L proline transport extracellular; Trans-4-Hydroxy-L-proline transport (transport mechanism unknown - evidence from biolog data); Transport of trans-4-hydroxy-L-proline; Trans 4 hydroxy L proline mitochondrial transport via diffusion; Protein-linked hydroxyproline transport (Golgi); Demand for Trans-4-Hydroxy-L-Proline; Exchange reaction for hydroxy proline; trans-4-hydroxy-L-proline mitochondrial transport via diffusion; 4HPRO-LTtm; protein-linked hydroxyproline transport; trans-4-hydroxy-L-proline transport via diffusion; protein-linked hydroxyproline transport (Golgi); R_4HPROtg

Source identifiers: BiGG 4HPROLTtex, BiGG 4HPRO_LT_Et, BiGG 4HPRO_LTte, BiGG 4HPRO_LTtm, BiGG 4HPROtg, BiGG DM_4hpro_LT_m, BiGG EX_4hpro_LT_e, ModelSEED rxn09791, ModelSEED rxn34468, VMH 4HPRO_LTte, VMH 4HPRO_LTtex
MetaNetX MNXR95022
